A KEGG ortholog group

Functional classification
* KEGG Orthology (KO) > Not Included in Pathway or Brite > Unclassified: genetic information processing > Viral proteins

The ortholog described above: Straboviridae endonuclease
KEGG ortholog K27633
